Interaction of α-diketones with arginine residues leads to Proteasomal dysfunction
Key event relationship 1836, AOP-Wiki
Upstream event: Interaction of α-diketones with arginine residues
Downstream event: Proteasomal dysfunction

Part of:
- α-diketone-induced bronchiolitis obliterans (AOP 280)

Description:
α-diketones are able to react with proteins, predominantly by covalent binding with arginine residues. This interaction with proteins can affect their structure and compromise their function. Arginine-rich proteins or enzymes with arginine residues at active sites are likely the critical molecular targets.

Biological plausibility:
The toxic effects of the electrophilic α-diketones are likely associated with their direct covalent interactions with cellular nucleophiles. In this way, α-diketones react with proteins, displaying a great affinity for arginine residues. Since arginine residues are often located at the active sites of enzymes the interaction with α-diketones can cause loss of enzyme activity. Also the interaction with other proteins can result in altered structure and function.

Empirical evidence:
The reaction of α-diketones with proteins has been known for decades (Harden en Norris, 1911). Also the selective interaction with arginine residues is well established (Mathews et al. 2010). Actually, the α-diketone diacetyl is used to identify functional arginine residues in enzymes (Chen and Chen, 2003). Besides the loss of enzyme activity the interaction with other proteins can also result in modification of protein structure and function (Ahmed and Thomalley, 2003). Furthermore, protein damage is implicated in the cytotoxicity observed after exposure to α-diketones (Hubbs et al. 2016). The reactivity of α-diketones depends on the carbon chain length. In general, the shorter the chain the higher the reactivity (Morgan et al. 2016, Xia et al. 1993).

Uncertainties and inconsistencies:
The target proteins are likely arginine-rich proteins or enzymes containing arginine residues at their active sites. However, at present it is unclear which proteins are the critical targets for the observed toxicity after the inhalation of α-diketones.

References:
Harden, A., Norris, D.,1911. The diacetyl reaction for proteins. J. Physiol. 42, 332–336.
Hubbs, A. F., Fluharty, K. L., Edwards, R. J., Barnabei, J. L., Grantham, J. T., Palmer, S. M., … Sriram, K. (2016). Accumulation of Ubiquitin and Sequestosome-1 Implicate Protein Damage in Diacetyl-Induced Cytotoxicity. In American Journal of Pathology (Vol. 186, pp. 2887–2908). https://doi.org/10.1016/j.ajpath.2016.07.018
Mathews, J. M., Watson, S. L., Snyder, R. W., Burgess, J. P., & Morgan, D. L. (2010). Reaction of the butter flavorant diacetyl (2,3-Butanedione) with N-??-acetylarginine: A model for epitope formation with pulmonary proteins in the etiology of obliterative bronchiolitis. Journal of Agricultural and Food Chemistry, 58(24), 12761–12768. https://doi.org/10.1021/jf103251w
Anders, M. W. (2017). Diacetyl and related flavorant α-Diketones: Biotransformation, cellular interactions, and respiratory-tract toxicity. Toxicology, 388, 21–29. https://doi.org/10.1016/j.tox.2017.02.002
Chen, G., Chen, X., 2003. Arginine residues in the active site of human phenol sulfotransferase (SULT1A1). J. Biol. Chem. 278, 36358–36364.
Ahmed, N., and Thomalley, P. J. (2003). Quantitative screening of protein biomarkers of early glycation, advanced glycation, oxidation and nitrosation of cellular and extracellular proteins by mass spectrometry multiple reaction monitoring. Biochem Soc Trans 31, 1417–22.
Xia, C., et al., 1993. Chemical modification of GSH transferase P 1-1 confirms the presence of Arg-13, Lys-44 and one carboxylate group in the GSH-binding domain of the active site. Biochem. J. 293, 357–362.
More, S.S., et al., 2012a. The butter flavorant, diacetyl, forms a covalent adduct with 2-deoxyguanosine, uncoils DNA, and leads to cell death. J. Agric. Food Chem. 60, 3311–3317.
Dorado, L., et al., 1992. A contribution to the study of the structure-mutagenicity relationship for a-dicarbonyl compounds using the Ames test. Mutat. Res. Fundam. Mol. Mech. Mutagen. 269, 301–306.